Reactive Oxygen Species (part 18 of 19)
Homo sapiens, Comparative Toxicogenomics Database, MeSH D017382

- SHC1 protein promotes the reaction [[sodium arsenite affects reactive oxygen species metabolic process] which results in increased abundance of Reactive Oxygen Species], in HEK293 Cells (PMID 33360347)
- Silybin inhibits the reaction [[Acetaldehyde affects reactive oxygen species metabolic process] which results in increased abundance of Reactive Oxygen Species], in Hep G2 Cells (PMID 35158046)
- Silybin inhibits the reaction [[Acetaldehyde affects reactive oxygen species metabolic process] which results in increased abundance of Reactive Oxygen Species], in Liver, Cell Line, Tumor (PMID 35158046)
- Silybin inhibits the reaction [[aminomethylphosphonic acid (AMPA) affects reactive oxygen species metabolic process] which results in increased abundance of Reactive Oxygen Species], in Neurons, Cell Line, Tumor (PMID 31874349)
- Silybin inhibits the reaction [[Ethanol affects reactive oxygen species metabolic process] which results in increased abundance of Reactive Oxygen Species], in Hep G2 Cells (PMID 35158046)
- Silybin inhibits the reaction [[Ethanol affects reactive oxygen species metabolic process] which results in increased abundance of Reactive Oxygen Species], in Liver, Cell Line, Tumor (PMID 35158046)
- Silybin inhibits the reaction [[Glyphosate affects reactive oxygen species metabolic process] which results in increased abundance of Reactive Oxygen Species], in Neurons, Cell Line, Tumor (PMID 31874349)
- Silymarin inhibits the reaction [[Ethanol affects reactive oxygen species metabolic process] which results in increased abundance of Reactive Oxygen Species], in Hep G2 Cells, Intracellular Space (PMID 34346143)
- [Simvastatin affects reactive oxygen species metabolic process] which results in increased abundance of Reactive Oxygen Species, in Hep G2 Cells (PMID 35156134)
- [Simvastatin affects reactive oxygen species metabolic process] which results in increased abundance of Reactive Oxygen Species, in Hepatocytes, Cells, Cultured (PMID 35156134)
- [sinpeinine A results in increased reactive oxygen species metabolic process] which results in increased abundance of Reactive Oxygen Species, in HT29 Cells (PMID 39551424)
- [sinpeinine A results in increased reactive oxygen species metabolic process] which results in increased abundance of Reactive Oxygen Species, in HCT116 Cells (PMID 39551424)
- SIRT1 protein inhibits the reaction [[sodium arsenite affects reactive oxygen species metabolic process] which results in increased abundance of Reactive Oxygen Species], in HEK293 Cells (PMID 33360347)
- SIRT3 protein affects the reaction [[GYY 4137 results in increased abundance of Hydrogen Sulfide] inhibits the reaction [[Hydrogen Peroxide affects reactive oxygen species metabolic process] which results in increased abundance of Reactive Oxygen Species]], in Endothelial Cells, Cell Line (PMID 26422756)
- SIRT3 protein affects the reaction [[Quercetin results in increased reactive oxygen species metabolic process] which results in increased abundance of Reactive Oxygen Species], in Tongue, Cell Line, Tumor (PMID 40009568)
- SIRT3 protein affects the reaction [[[Sodium Fluoride results in increased abundance of Fluorides] which affects reactive oxygen species metabolic process] which affects the abundance of Reactive Oxygen Species], in Bone and Bones, Cell Line, Tumor, Mitochondria (PMID 39012504)
- SIRT3 protein affects the reaction [[[Sodium Fluoride results in increased abundance of Fluorides] which affects reactive oxygen species metabolic process] which affects the abundance of Reactive Oxygen Species], in Bone and Bones, Cell Line, Tumor, Intracellular Space (PMID 39012504)
- SIRT3 protein inhibits the reaction [[[Sodium Fluoride results in increased abundance of Fluorides] which affects reactive oxygen species metabolic process] which results in increased abundance of Reactive Oxygen Species], in Neurons, Cell Line, Tumor, Mitochondria (PMID 34780879)
- SIRT3 protein promotes the reaction [RSL3 compound inhibits the reaction [[Sorafenib results in increased reactive oxygen species metabolic process] which results in increased abundance of Reactive Oxygen Species]], in Tongue, Cell Line, Tumor (PMID 40009568)
- [SIRT3 protein results in increased reactive oxygen species metabolic process] which results in increased abundance of Reactive Oxygen Species, in Tongue, Cell Line, Tumor (PMID 40009568)
- SLC7A11 protein inhibits the reaction [[valtrate results in increased reactive oxygen species metabolic process] which results in increased abundance of Reactive Oxygen Species], in A549 Cells (PMID 36048842)
- SLC7A11 protein inhibits the reaction [[valtrate results in increased reactive oxygen species metabolic process] which results in increased abundance of Reactive Oxygen Species], in Lung, Cell Line, Tumor (PMID 36048842)
- [[Smoke results in increased abundance of Air Pollutants] which results in increased reactive oxygen species metabolic process] which results in increased abundance of Reactive Oxygen Species, in Bronchi, Epithelial Cells, Cells, Cultured (PMID 38245732)
- SNHG1 mutant form inhibits the reaction [[1-Methyl-4-phenylpyridinium affects reactive oxygen species metabolic process] which results in increased abundance of Reactive Oxygen Species], in Neurons, Cell Line, Tumor (PMID 30302821)
- SNHG1 protein inhibits the reaction [MIR15B mRNA inhibits the reaction [[1-Methyl-4-phenylpyridinium affects reactive oxygen species metabolic process] which results in increased abundance of Reactive Oxygen Species]], in Neurons, Cell Line, Tumor (PMID 30302821)
- SOD2 protein affects the reaction [[[Sodium Fluoride results in increased abundance of Fluorides] which affects reactive oxygen species metabolic process] which affects the abundance of Reactive Oxygen Species], in Bone and Bones, Cell Line, Tumor, Mitochondria (PMID 39012504)
- SOD2 protein affects the reaction [[[Sodium Fluoride results in increased abundance of Fluorides] which affects reactive oxygen species metabolic process] which affects the abundance of Reactive Oxygen Species], in Bone and Bones, Cell Line, Tumor, Intracellular Space (PMID 39012504)
- [[sodium arsenate results in increased abundance of arsenic acid] which results in increased reactive oxygen species metabolic process] which results in increased abundance of Reactive Oxygen Species, in Urinary Bladder, Epithelial Cells, Cell Line, Transformed (PMID 38630284)
- [sodium arsenate results in increased abundance of Arsenic] inhibits the reaction [[Hydrogen Peroxide affects reactive oxygen species metabolic process] which results in increased abundance of Reactive Oxygen Species], in Prostate, Epithelial Cells, Spheroids, Cellular (PMID 32525701)
- [sodium arsenite affects reactive oxygen species metabolic process] which results in increased abundance of Reactive Oxygen Species, in HEK293 Cells, Intracellular Space (PMID 26537450)
- [sodium arsenite affects reactive oxygen species metabolic process] which results in increased abundance of Reactive Oxygen Species, in Liver, Cell Line, Intracellular Space (PMID 32506763)
- [sodium arsenite affects reactive oxygen species metabolic process] which results in increased abundance of Reactive Oxygen Species, in HaCaT Cells, Intracellular Space (PMID 31004932, 31139082)
- [sodium arsenite affects reactive oxygen species metabolic process] which results in increased abundance of Reactive Oxygen Species, in Hepatocytes, Cell Line, Intracellular Space (PMID 32066060)
- [sodium arsenite affects reactive oxygen species metabolic process] which results in increased abundance of Reactive Oxygen Species, in HEK293 Cells (PMID 33360347)
- [sodium arsenite affects reactive oxygen species metabolic process] which results in increased abundance of Reactive Oxygen Species, in Epithelial Cells, Cell Line, Tumor, Intracellular Space (PMID 32474354)
- [sodium arsenite affects reactive oxygen species metabolic process] which results in increased abundance of Reactive Oxygen Species, in Fetus, Hepatocytes, Cell Line (PMID 32593899)
- [sodium arsenite affects reactive oxygen species metabolic process] which results in increased abundance of Reactive Oxygen Species, in Lung, Cell Line, Tumor (PMID 34861471)
- [sodium arsenite affects reactive oxygen species metabolic process] which results in increased abundance of Reactive Oxygen Species, in Bronchi, Epithelial Cells, Cell Line, Transformed (PMID 34758851)
- [sodium arsenite affects reactive oxygen species metabolic process] which results in increased abundance of Reactive Oxygen Species, in HeLa Cells, Intracellular Space (PMID 35298964)
- [sodium arsenite results in increased abundance of Arsenic] inhibits the reaction [[Tetradecanoylphorbol Acetate results in increased reactive oxygen species metabolic process] which results in increased abundance of Reactive Oxygen Species], in Neutrophils (PMID 33063558)
- [[sodium arsenite results in increased abundance of Arsenic] which affects reactive oxygen species metabolic process] which results in decreased abundance of Reactive Oxygen Species, in Hep G2 Cells, Intracellular Space (PMID 33497711)
- [[sodium arsenite results in increased abundance of Arsenic] which affects reactive oxygen species metabolic process] which results in increased abundance of Reactive Oxygen Species, in Bronchi, Epithelial Cells, Cell Line, Transformed, Intracellular Space (PMID 32006662)
- [[sodium arsenite results in increased abundance of Arsenic] which affects reactive oxygen species metabolic process] which results in increased abundance of Reactive Oxygen Species, in Bronchi, Epithelial Cells, Cell Line, Transformed, Mitochondria (PMID 32006662)
- [[sodium arsenite results in increased abundance of Arsenic] which results in increased reactive oxygen species metabolic process] which results in increased abundance of Reactive Oxygen Species, in Kidney, Cell Line, Transformed (PMID 37879473)
- [[sodium arsenite results in increased abundance of arsenite] which affects reactive oxygen species metabolic process] which results in decreased abundance of Reactive Oxygen Species, in U937 Cells, Mitochondria (PMID 34453993)
- [[sodium arsenite results in increased abundance of arsenite] which affects reactive oxygen species metabolic process] which results in increased abundance of Reactive Oxygen Species, in HaCaT Cells, Intracellular Space (PMID 31781319)
- [[sodium arsenite results in increased abundance of arsenite] which affects reactive oxygen species metabolic process] which results in increased abundance of Reactive Oxygen Species, in U937 Cells, Intracellular Space (PMID 34453993)
- [[sodium arsenite results in increased abundance of arsenite] which affects reactive oxygen species metabolic process] which results in increased abundance of Reactive Oxygen Species, in U937 Cells, Mitochondria (PMID 34453993)
- [[sodium arsenite results in increased abundance of arsenite] which results in increased reactive oxygen species metabolic process] which results in increased abundance of Reactive Oxygen Species, in Urinary Bladder, Epithelial Cells, Cell Line, Transformed (PMID 38630284)
- [sodium arsenite results in increased reactive oxygen species metabolic process] which results in increased abundance of Reactive Oxygen Species, in Hepatic Stellate Cells, Cell Line, Transformed, Intracellular Space (PMID 37968493)
- [sodium bisulfide results in increased abundance of Hydrogen Sulfide] affects the reaction [[beryllium sulfate affects reactive oxygen species metabolic process] which results in increased abundance of Reactive Oxygen Species], in Bronchi, Epithelial Cells, Cell Line, Transformed, Intracellular Space (PMID 36843388)
- Sodium Chloride affects the reaction [[tri-o-cresyl phosphate affects reactive oxygen species metabolic process] which results in increased abundance of Reactive Oxygen Species], in Neurons, Cell Line, Tumor (PMID 33617914)
- [[Sodium Fluoride results in increased abundance of Fluorides] which affects reactive oxygen species metabolic process] which affects the abundance of Reactive Oxygen Species, in Bone and Bones, Cell Line, Tumor, Mitochondria (PMID 39012504)
- [[Sodium Fluoride results in increased abundance of Fluorides] which affects reactive oxygen species metabolic process] which affects the abundance of Reactive Oxygen Species, in Bone and Bones, Cell Line, Tumor, Intracellular Space (PMID 39012504)
- [[Sodium Fluoride results in increased abundance of Fluorides] which affects reactive oxygen species metabolic process] which results in increased abundance of Reactive Oxygen Species, in Neurons, Cell Line, Tumor, Mitochondria (PMID 34780879)
- [[sodium molybdate(VI) results in increased abundance of molybdate] which affects reactive oxygen species metabolic process] which results in increased abundance of Reactive Oxygen Species, in Hep G2 Cells (PMID 34320920)
- [[sodium molybdate(VI) results in increased abundance of molybdate] which affects reactive oxygen species metabolic process] which results in increased abundance of Reactive Oxygen Species, in HEK293 Cells (PMID 34320920)
- [Sodium Selenite affects reactive oxygen species metabolic process] which results in increased abundance of Reactive Oxygen Species, in MCF-7 Cells, Intracellular Space (PMID 34520753)
- [[sodium tungstate(VI) results in increased abundance of Tungsten] which affects reactive oxygen species metabolic process] which results in increased abundance of Reactive Oxygen Species, in Hep G2 Cells (PMID 34320920)
- [[sodium tungstate(VI) results in increased abundance of Tungsten] which affects reactive oxygen species metabolic process] which results in increased abundance of Reactive Oxygen Species, in HEK293 Cells (PMID 34320920)
- [somatotropin releasing hormone (1-29)amide, N-acetyl-Tyr(1),Arg(2)- affects reactive oxygen species metabolic process] which results in decreased abundance of Reactive Oxygen Species, in Lung, Microvessels, Endothelial Cells, Cells, Cultured (PMID 34369038)
- [somatotropin releasing hormone (1-29)amide, N-acetyl-Tyr(1),Arg(2)- affects reactive oxygen species metabolic process] which results in decreased abundance of Reactive Oxygen Species, in Cerebral Cortex, Microvessels, Endothelial Cells, Cell Line, Transformed (PMID 34369038)
- somatotropin releasing hormone (1-29)amide, N-acetyl-Tyr(1),Arg(2)- inhibits the reaction [[Hydrogen Peroxide affects reactive oxygen species metabolic process] which results in increased abundance of Reactive Oxygen Species], in Lung, Microvessels, Endothelial Cells, Cells, Cultured (PMID 34369038)
- somatotropin releasing hormone (1-29)amide, N-acetyl-Tyr(1),Arg(2)- inhibits the reaction [[Hydrogen Peroxide affects reactive oxygen species metabolic process] which results in increased abundance of Reactive Oxygen Species], in Cerebral Cortex, Microvessels, Endothelial Cells, Cell Line, Transformed (PMID 34369038)
- [Soot affects reactive oxygen species metabolic process] which results in increased abundance of Reactive Oxygen Species, in Pulmonary Alveoli, Macrophages, Cells, Cultured (PMID 10541885)
- [Soot affects reactive oxygen species metabolic process] which results in increased abundance of Reactive Oxygen Species, in Blood, Monocytes, Cells, Cultured (PMID 10541885)
- [Soot affects reactive oxygen species metabolic process] which results in increased abundance of Reactive Oxygen Species, in Bronchi, Epithelial Cells, Cell Line, Transformed (PMID 21626191)
- [Sorafenib results in increased reactive oxygen species metabolic process] which results in increased abundance of Reactive Oxygen Species, in Tongue, Cell Line, Tumor (PMID 40009568)
- SOX6 protein inhibits the reaction [MIR142 inhibits the reaction [[Glucose results in increased reactive oxygen species metabolic process] which results in increased abundance of Reactive Oxygen Species]], in Kidney Tubules, Proximal, Cell Line (PMID 38124441)
- spiraeoside inhibits the reaction [[Glucose affects reactive oxygen species metabolic process] which results in increased abundance of Reactive Oxygen Species], in Myocytes, Cardiac, Cell Line, Transformed, Intracellular Space (PMID 32602595)
- SR 144528 inhibits the reaction [[resorcinol analog affects reactive oxygen species metabolic process] which results in increased abundance of Reactive Oxygen Species], in Mammary Glands, Human, Cell Line, Tumor (PMID 24910342)
- SRT1720 inhibits the reaction [[Cisplatin affects reactive oxygen species metabolic process] which results in increased abundance of Reactive Oxygen Species], in Chondrocytes, Cell Line, Transformed (PMID 37497868)
- ST2825 inhibits the reaction [[[Air Pollutants results in increased abundance of Particulate Matter] which results in increased reactive oxygen species metabolic process] which results in increased abundance of Reactive Oxygen Species], in Bronchi, Epithelial Cells, Cell Line (PMID 35795853)
- STAT3 protein affects the reaction [[celastrol results in increased reactive oxygen species metabolic process] which results in increased abundance of Reactive Oxygen Species], in Ovary, Cell Line, Tumor, Intracellular Space (PMID 39181414)
- [Sterigmatocystin affects reactive oxygen species metabolic process] which results in increased abundance of Reactive Oxygen Species, in Neurons, Cell Line, Tumor, Mitochondria (PMID 32553934)
- [Sulfadiazine affects reactive oxygen species metabolic process] which results in increased abundance of Reactive Oxygen Species, in Neurons, Cell Line, Tumor (PMID 34748853)
- sulforaphane inhibits the reaction [[AGT protein modified form results in increased reactive oxygen species metabolic process] which results in increased abundance of Reactive Oxygen Species], in Human Umbilical Vein Endothelial Cells (PMID 31957488)
- [[Sulfur co-treated with folpet co-treated with penconazole] affects reactive oxygen species metabolic process] which results in decreased abundance of Reactive Oxygen Species, in Hep G2 Cells, Intracellular Space (PMID 35564597)
- [[Sulfur co-treated with folpet co-treated with penconazole] affects reactive oxygen species metabolic process] which results in decreased abundance of Reactive Oxygen Species, in A549 Cells, Intracellular Space (PMID 35564597)
- [[Sulfur co-treated with mancozeb] affects reactive oxygen species metabolic process] which results in increased abundance of Reactive Oxygen Species, in Hep G2 Cells, Intracellular Space (PMID 35564597)
- [[Sulfur co-treated with mancozeb] affects reactive oxygen species metabolic process] which results in increased abundance of Reactive Oxygen Species, in A549 Cells, Intracellular Space (PMID 35564597)
- [[Sulfur co-treated with mancozeb co-treated with metrafenone] affects reactive oxygen species metabolic process] which results in increased abundance of Reactive Oxygen Species, in Hep G2 Cells, Intracellular Space (PMID 35564597)
- [[Sulfur co-treated with mancozeb co-treated with metrafenone] affects reactive oxygen species metabolic process] which results in increased abundance of Reactive Oxygen Species, in A549 Cells, Intracellular Space (PMID 35564597)
- [[Sulfur co-treated with quinoxyfen] affects reactive oxygen species metabolic process] which results in decreased abundance of Reactive Oxygen Species, in Hep G2 Cells, Intracellular Space (PMID 35564597)
- [[Sulfur co-treated with quinoxyfen] affects reactive oxygen species metabolic process] which results in decreased abundance of Reactive Oxygen Species, in A549 Cells, Intracellular Space (PMID 35564597)
- [[Sulfur co-treated with quinoxyfen co-treated with dimethomorph] affects reactive oxygen species metabolic process] which results in decreased abundance of Reactive Oxygen Species, in Hep G2 Cells, Intracellular Space (PMID 35564597)
- [[Sulfur co-treated with quinoxyfen co-treated with dimethomorph] affects reactive oxygen species metabolic process] which results in decreased abundance of Reactive Oxygen Species, in A549 Cells, Intracellular Space (PMID 35564597)
- [[Sulfur co-treated with zoxamide co-treated with cyflufenamid] affects reactive oxygen species metabolic process] which results in decreased abundance of Reactive Oxygen Species, in Hep G2 Cells, Intracellular Space (PMID 35564597)
- [[Sulfur co-treated with zoxamide co-treated with cyflufenamid] affects reactive oxygen species metabolic process] which results in decreased abundance of Reactive Oxygen Species, in A549 Cells, Intracellular Space (PMID 35564597)
- [Sunitinib results in increased reactive oxygen species metabolic process] which results in increased abundance of Reactive Oxygen Species, in Kidney, Cell Line, Transformed (PMID 39613054)
- [surfactin peptide results in increased reactive oxygen species metabolic process] which results in increased abundance of Reactive Oxygen Species, in Osteoblasts, Cell Line, Tumor (PMID 34850538)
- [synaptamide affects reactive oxygen species metabolic process] which results in increased abundance of Reactive Oxygen Species, in Hypopharynx, Cell Line, Tumor, Intracellular Space (PMID 27411387)
- [synaptamide affects reactive oxygen species metabolic process] which results in increased abundance of Reactive Oxygen Species, in Larynx, Cell Line, Tumor, Intracellular Space (PMID 27411387)
- SYP-5 compound inhibits the reaction [[Trabectedin affects reactive oxygen species metabolic process] which results in increased abundance of Reactive Oxygen Species], in A549 Cells (PMID 36396105)
- [syringic acid affects reactive oxygen species metabolic process] which results in increased abundance of Reactive Oxygen Species, in Colon, Cell Line, Tumor (PMID 33548266)
- [syringic acid affects reactive oxygen species metabolic process] which results in increased abundance of Reactive Oxygen Species, in Ovary, Cell Line, Tumor, Intracellular Space (PMID 33759321)
- SYT1 protein inhibits the reaction [[Paraquat results in increased reactive oxygen species metabolic process] which results in increased abundance of Reactive Oxygen Species], in Kidney Tubules, Proximal, Cell Line, Transformed (PMID 39059605)
- [T-2 Toxin affects reactive oxygen species metabolic process] which results in increased abundance of Reactive Oxygen Species, in Neurons, Cell Line, Tumor (PMID 35842139)
- [Tamoxifen affects reactive oxygen species metabolic process] which results in decreased abundance of Reactive Oxygen Species, in Endometrium, Cell Line, Tumor (PMID 34463000)
- [Tamoxifen affects reactive oxygen species metabolic process] which results in increased abundance of Reactive Oxygen Species, in MCF-7 Cells (PMID 32530119)
- Tamoxifen inhibits the reaction [[Quercetin affects reactive oxygen species metabolic process] which affects the abundance of Reactive Oxygen Species], in MCF-7 Cells (PMID 32530119)
- [Tamoxifen results in increased reactive oxygen species metabolic process] which results in increased abundance of Reactive Oxygen Species, in MCF-7 Cells (PMID 38779996)
- TAOK1 mRNA alternative form affects the reaction [[Glucose results in increased reactive oxygen species metabolic process] which results in increased abundance of Reactive Oxygen Species], in Kidney Tubules, Proximal, Cell Line (PMID 38124441)
- [taraxasterol affects reactive oxygen species metabolic process] which results in increased abundance of Reactive Oxygen Species, in Skin, Cell Line, Tumor, Intracellular Space (PMID 35128947)
- Taurodeoxycholic Acid inhibits the reaction [[Isoniazid results in increased reactive oxygen species metabolic process] which results in increased abundance of Reactive Oxygen Species], in Hep G2 Cells, Mitochondria (PMID 40015660)
- taxifolin inhibits the reaction [[Hydrogen Peroxide affects reactive oxygen species metabolic process] which results in increased abundance of Reactive Oxygen Species], in Trophoblasts, Cell Line (PMID 38574953)
- tempol inhibits the reaction [[Aldosterone affects reactive oxygen species metabolic process] which results in increased abundance of Reactive Oxygen Species], in Human Umbilical Vein Endothelial Cells, Intracellular Space (PMID 28214884)
- tempol inhibits the reaction [[Hydrogen Peroxide affects reactive oxygen species metabolic process] which results in increased abundance of Reactive Oxygen Species], in Human Umbilical Vein Endothelial Cells, Intracellular Space (PMID 28214884)
- tempol inhibits the reaction [[lipopolysaccharide, E coli O55-B5 results in increased reactive oxygen species metabolic process] which results in increased abundance of Reactive Oxygen Species], in Bronchi, Cell Line, Transformed (PMID 38454815)
- tempol promotes the reaction [NFE2L2 protein inhibits the reaction [[lipopolysaccharide, E coli O55-B5 results in increased reactive oxygen species metabolic process] which results in increased abundance of Reactive Oxygen Species]], in Bronchi, Cell Line, Transformed (PMID 38454815)
- [tert-Butylhydroperoxide affects reactive oxygen species metabolic process] which results in increased abundance of Reactive Oxygen Species, in Lymphocytes, Cells, Cultured, Intracellular Space (PMID 32107588)
- [tert-Butylhydroperoxide affects reactive oxygen species metabolic process] which results in increased abundance of Reactive Oxygen Species, in Caco-2 Cells, Mitochondria (PMID 21658250)
- [tert-Butylhydroperoxide affects reactive oxygen species metabolic process] which results in increased abundance of Reactive Oxygen Species, in MCF-7 Cells (PMID 32661532)
- [tert-Butylhydroperoxide affects reactive oxygen species metabolic process] which results in increased abundance of Reactive Oxygen Species, in Neurons, Cell Line, Tumor, Intracellular Space (PMID 34029635)
- [tert-Butylhydroperoxide affects reactive oxygen species metabolic process] which results in increased abundance of Reactive Oxygen Species, in HaCaT Cells (PMID 31518892)
- [tert-Butylhydroperoxide affects reactive oxygen species metabolic process] which results in increased abundance of Reactive Oxygen Species, in Neurons, Cell Line, Tumor (PMID 34774662)
- [tert-Butylhydroperoxide affects reactive oxygen species metabolic process] which results in increased abundance of Reactive Oxygen Species, in THP-1 Cells, Microglia (PMID 34774662)
- [tert-Butylhydroperoxide affects reactive oxygen species metabolic process] which results in increased abundance of Reactive Oxygen Species, in Bronchi, Epithelial Cells, Cell Line (PMID 35077135)
- [tert-Butylhydroperoxide affects reactive oxygen species metabolic process] which results in increased abundance of Reactive Oxygen Species, in Hep G2 Cells (PMID 35850439)
- [tert-Butylhydroperoxide affects reactive oxygen species metabolic process] which results in increased abundance of Reactive Oxygen Species, in Endothelial Cells, Cell Line, Transformed (PMID 38272317)
- TERT protein inhibits the reaction [[[Glucose co-treated with Palmitic Acid] results in increased reactive oxygen species metabolic process] which results in increased abundance of Reactive Oxygen Species], in Kidney Tubules, Proximal, Cell Line, Transformed (PMID 39265716)
- [tetrachloroisophthalonitrile affects reactive oxygen species metabolic process] which results in increased abundance of Reactive Oxygen Species, in Caco-2 Cells, Intracellular Space (PMID 34549778)
- [Tetradecanoylphorbol Acetate affects reactive oxygen species metabolic process] which results in increased abundance of Reactive Oxygen Species, in Macrophages (PMID 32712770)
- [Tetradecanoylphorbol Acetate affects reactive oxygen species metabolic process] which results in increased abundance of Reactive Oxygen Species, in Trophoblasts, Cell Line, Tumor (PMID 32357311)
- [Tetradecanoylphorbol Acetate affects reactive oxygen species metabolic process] which results in increased abundance of Reactive Oxygen Species, in Placenta, Trophoblasts, Cell Line, Transformed, Intracellular Space (PMID 34302491)
- [Tetradecanoylphorbol Acetate affects reactive oxygen species metabolic process] which results in increased abundance of Reactive Oxygen Species, in Placenta, Trophoblasts, Cell Line, Tumor (PMID 34302491)
- [Tetradecanoylphorbol Acetate results in increased reactive oxygen species metabolic process] which results in increased abundance of Reactive Oxygen Species, in Neutrophils (PMID 33063558, 39428054)
- [TGFB1 protein affects reactive oxygen species metabolic process] which results in increased abundance of Reactive Oxygen Species, in Retina, Cell Line, Tumor, Intracellular Space (PMID 33412154)
- TGFB1 protein inhibits the reaction [[Hydrogen Peroxide affects reactive oxygen species metabolic process] which results in increased abundance of Reactive Oxygen Species], in Retinal Ganglion Cells, Cell Line, Transformed, Intracellular Space (PMID 32980322)
- [TGFB1 protein results in increased reactive oxygen species metabolic process] which results in increased abundance of Reactive Oxygen Species, in Dermis, Fibroblasts, Cells, Cultured (PMID 39197814)
- TGM2 protein affects the reaction [[Arsenic Trioxide affects reactive oxygen species metabolic process] which results in increased abundance of Reactive Oxygen Species], in Blood, Cell Line, Tumor (PMID 37446117)
- TGM2 protein affects the reaction [[Tretinoin affects reactive oxygen species metabolic process] which results in decreased abundance of Reactive Oxygen Species], in Blood, Cell Line, Tumor (PMID 37446117)
- TGM2 protein affects the reaction [Tretinoin inhibits the reaction [[Arsenic Trioxide affects reactive oxygen species metabolic process] which results in increased abundance of Reactive Oxygen Species]], in Blood, Cell Line, Tumor (PMID 37446117)
